Immunoglobulin superfamily, IgLON
Organism: Homo sapiens
Source: UniProt family, family

Members (5):
- IGLON5, LSAMP, NEGR1, NTM, OPCML